a 2,3-saturated acyl-CoA + oxidized [electron-transfer flavoprotein] + H(+) = a (2E)-enoyl-CoA + reduced [electron-transfer flavoprotein]
Rhea reaction RHEA:44704

Participants:
- a 2,3-saturated acyl-CoA [3-substituted propionyl-CoA(4−)]: CHEBI:65111; formula C24H35N7O17P3SR, charge -4; SMILES [1*]CCC(=O)SCCNC(=O)CCNC(=O)[C@H](O)C(C)(C)COP(=O)([O-])OP(=O)([O-])OC[C@H]1O[C@@H](n2cnc3c(N)ncnc32)[C@H](O)[C@@H]1OP(=O)([O-])[O-]
- oxidized [electron-transfer flavoprotein]: GENERIC:10685; reactive part FAD (CHEBI:57692)
- H(+) [hydron]: CHEBI:15378; formula H, charge 1; SMILES [H+]
- a (2E)-enoyl-CoA [2,3-trans-enoyl CoA(4−)]: CHEBI:58856; formula C24H33N7O17P3SR, charge -4; SMILES [1*]/C=C/C(=O)SCCNC(=O)CCNC(=O)[C@H](O)C(C)(C)COP(=O)([O-])OP(=O)([O-])OC[C@H]1O[C@@H](n2cnc3c(N)ncnc32)[C@H](O)[C@@H]1OP(=O)([O-])[O-]
- reduced [electron-transfer flavoprotein]: GENERIC:10686; reactive part FADH2 (CHEBI:58307)
Reaction SMILES (left to right): [1*]CCC(=O)SCCNC(=O)CCNC(=O)[C@H](O)C(C)(C)COP(=O)([O-])OP(=O)([O-])OC[C@H]1O[C@@H](N2C=NC3=C2N=CN=C3N)[C@H](O)[C@@H]1OP(=O)([O-])[O-].CC1=CC2=C(C=C1C)N(C[C@H](O)[C@H](O)[C@H](O)COP(=O)([O-])OP(=O)([O-])OC[C@H]1O[C@@H](N3C=NC4=C3N=CN=C4N)[C@H](O)[C@@H]1O)C1=NC(=O)[N-]C(=O)C1=N2.[H+]>>[1*]/C=C/C(=O)SCCNC(=O)CCNC(=O)[C@H](O)C(C)(C)COP(=O)([O-])OP(=O)([O-])OC[C@H]1O[C@@H](N2C=NC3=C2N=CN=C3N)[C@H](O)[C@@H]1OP(=O)([O-])[O-].CC1=CC2=C(C=C1C)N(C[C@H](O)[C@H](O)[C@H](O)COP(=O)([O-])OP(=O)([O-])OC[C@H]1O[C@@H](N3C=NC4=C3N=CN=C4N)[C@H](O)[C@@H]1O)C1=C(N2)C(=O)NC(=O)N1
Status: approved, chemically balanced.
Gene Ontology function: GO:0003995 acyl-CoA dehydrogenase activity
Cross-references: MetaCyc ACYLCOADEHYDROG-RXN
Specific form of: a 2,3-saturated acyl-CoA + A = a 2,3-dehydroacyl-CoA + AH2 (RHEA:48608)
General form of 5 reaction(s):
- glutaryl-CoA + oxidized [electron-transfer flavoprotein] + 2 H(+) = (2E)-butenoyl-CoA + reduced [electron-transfer flavoprotein] + CO2 (RHEA:13389)
- a medium-chain 2,3-saturated fatty acyl-CoA + oxidized [electron-transfer flavoprotein] + H(+) = a medium-chain (2E)-enoyl-CoA + reduced [electron-transfer flavoprotein] (RHEA:14477)
- a long-chain 2,3-saturated fatty acyl-CoA + oxidized [electron-transfer flavoprotein] + H(+) = a long-chain (2E)-enoyl-CoA + reduced [electron-transfer flavoprotein] (RHEA:17721)
- a very-long-chain 2,3-saturated fatty acyl-CoA + oxidized [electron-transfer flavoprotein] + H(+) = a very-long-chain (2E)-enoyl-CoA + reduced [electron-transfer flavoprotein] (RHEA:19181)
- a short-chain 2,3-saturated fatty acyl-CoA + oxidized [electron-transfer flavoprotein] + H(+) = a short-chain (2E)-enoyl-CoA + reduced [electron-transfer flavoprotein] (RHEA:47196)

Literature: PMID:21237683
